Three stages of immunological pathway leading to mortality in COVID-19: Stage I (Initiation), with early induction of predominant chemokines upon SARS-CoV-2 infection and viral sepsis
Rationale of using the dual chemokine receptor CCR2/CCR5 inhibitor cenicriviroc for the treatment of COVID-19. Daniel Clark Files, et al. PLoS Pathog. 2022 Jun;18(6):e1010547. PMC9231801, F2

Treatment at this stage with CVC (highlighted in blue text and arrows) is postulated to maintain normalized myeloid compartmentalization at early stage of infection, or block aberrant myeloid infiltration upon CCL2, 3, and 5 signaling following SARS-CoV-2 infection and consequent cytokine amplification (Stage II), and subsequent tissue damage and eventual death (Stage III—consummation). Lu L, et al. Preventing Mortality in COVID-19 Patients: Which Cytokine to Target in a Raging Storm? Front Cell Dev Biol. 2020;8:677. https://doi.org/10.3389/fcell.2020.00677. CCL, chemokine-chemokine ligand; CCR, chemokine-chemokine receptor; COVID-19, Coronavirus Disease 2019; CVC, cenicriviroc; IL, interleukin; IP, interferon gamma-induced protein; SARS-CoV-2, Severe Acute Respiratory Syndrome Coronavirus 2; TNF, tumor necrosis factor.

Automatic matches of the figure's words to Homo sapiens gene names (unchecked): CCR2, CCL2, CCL5, CCL3, IL1A, TNF, CCR5
